A pathway in Homo sapiens.

How the pathway is wired (the order is not curated; it follows the arrows of the diagram):
1. Hypoxia inhibits DICER1
2. Pre-miRNA leads to Mature miRNA (promoted by DICER1)
3. Mature miRNA (hsa-miR-200c-3p, hsa-miR-200b-3p, hsa-miR-200a-3p) leads to ZEB1
4. ZEB1 leads to Epithelial-mesenchymal transition (EMT) / stemness (dashed line)

Members (5): DICER1, hsa-miR-200c-3p, hsa-miR-200b-3p, ZEB1, hsa-miR-200a-3p

Pathway name: Hypoxia-mediated EMT and stemness
Homo sapiens pathway, WikiPathways WP2943
Classified as: regulatory pathway

Model of hypoxia mediated EMT and stemness, involving DICER1 and ZEB1. DICER1 is inhibited by hypoxia which affects the maturing of miRNA.

References:
- van den Beucken T et al. (2014) Hypoxia promotes stem cell phenotypes and poor prognosis through epigenetic regulation of DICER. Nat Commun. PMID 25351418